Drug: Fenticonazole (INN)
KEGG drug D02582

## Properties
* Formula: C24H20Cl2N2OS
* Exact mass: 454.0673
* Mol weight: 455.40

## Efficacy
* Antifungal, Ergosterol biosynthesis inhibitor

## Targets
* sterol 14alpha-demethylase

## Pathways of the targets
* Steroid biosynthesis (ko00100)

## Interactions
* Drug interaction

## Class
* Antifungal
* DG01883  Imidazole antifungal

## Classification
* Anatomical Therapeutic Chemical (ATC) classification > D DERMATOLOGICALS > D01 ANTIFUNGALS FOR DERMATOLOGICAL USE > D01A ANTIFUNGALS FOR TOPICAL USE > D01AC Imidazole and triazole derivatives > D01AC12 Fenticonazole
* Anatomical Therapeutic Chemical (ATC) classification > G GENITO URINARY SYSTEM AND SEX HORMONES > G01 GYNECOLOGICAL ANTIINFECTIVES AND ANTISEPTICS > G01A ANTIINFECTIVES AND ANTISEPTICS, EXCL. COMBINATIONS WITH CORTICOSTEROIDS > G01AF Imidazole derivatives > G01AF12 Fenticonazole
* Drug groups > Antifungal > DG01883  Imidazole antifungal > DG00368  Fenticonazole
* Antimicrobials > Antifungals > Ergosterol biosynthesis inhibitor > Imidazole

## Comment
* Imidazole derivative
* ATC code: D01AC12 G01AF12
* Chemical structure group: DG00368

## Cross-references
* CAS: 72479-26-6
* PubChem: 17396753
* LigandBox: D02582
* NIKKAJI: J11.264J
